A tailoring enzyme of natural product biosynthesis.

Organism: Streptantibioticus cattleyicolor (strain ATCC 35852 / DSM 46488 / JCM 4925 / NBRC 14057 / NRRL 8057) (Streptomyces cattleya)
Cofactors: a-Ketoglutaric acid, Fe
Nonheme Iron(II) a-Ketoglutarate-Dependent dioxygenase 

Reaction 1: hydroxylation. Hydroxylates intermediate in beta-ethynylserine pathway, showing high substrate-specificity.
  C#CC[C@H](NC(=O)CC[C@H](N)C(=O)O)C(=O)O => C#C[C@H](O)[C@H](NC(=O)CC[C@H](N)C(=O)O)C(=O)O (Converts L-gamma-glutamyl-L-propargylglycine to L-gamma-glutamyl-(3R)-L-beta-ethynylserine in the beta-ethynylserine pathway) [intermediate]
  reaction SMARTS: [#8:1]-[#6:2](=[#8:4])-[#6:3](-[#6:6]-[#6:7]-[#6:8](=[#8:10])-[#7:9]-[#6@@:11](/[#6:13]-[#6:14]~[#6:15])-[#6:12](-[#8:17])=[#8:16])-[#7:5]>>[#8:1]-[#6:2](=[#8:4])-[#6:3](-[#6:6]-[#6:7]-[#6:8](=[#8:10])-[#7:9]-[#6@@:11](/[#6@@:13](/[#8])-[#6:14]~[#6:15])-[#6:12](-[#8:17])=[#8:16])-[#7:5]
  Rhea 59900
  evidence: Heterologous expression, In vitro assay, Site-directed mutagenesis; doi:10.1021/acs.jnatprod.5c01272

References: doi:10.1021/acs.jnatprod.5c01272

The enzyme is BesE, Hydroxylase (MITE MITE0000236; uniprot F8JJ27, genpept AEW98880.1).